Spironolactone Action Pathway
Source: PathBank, through Pathway Commons. Organism: Homo sapiens.
Pathway Commons derived these pairs by rule from the database's reactions. Any PMIDs belong to those reactions, and may not test the pair.

Binary relations derived from the pathway's reactions:
Each of ATP1A1, ATP1A2, ATP1A3, ATP1A4, ATP1B1, ATP1B2, ATP1B3 catalyses a step that precedes the step catalysed by SCN5A, SCNN1A, SCNN1B, SCNN1D, SCNN1G [PMID 1309946, 1325650, 2430951, 2477373, 2559024, 2838329 and 51 more]; SLC12A1 [PMID 2430951, 2477373, 2559024, 2838329, 7629105, 8640224 and 17 more]; SLC12A3 [PMID 2430951, 2477373, 2559024, 2838329, 8528245, 8670281 and 16 more]; SLC12A6 [PMID 2430951, 2477373, 2559024, 2838329, 8663127, 8798450 and 20 more]; SLC1A1 [PMID 2430951, 2477373, 2559024, 2838329, 7521911, 7791878 and 22 more]; SLC38A4 [PMID 1348489, 1376926, 7534987, 8833915, 8954799, 9159180 and 12 more]; SLC3A2 [PMID 1348489, 1376926, 2430951, 2477373, 2559024, 2838329 and 31 more]; SLC6A20 [PMID 2430951, 2477373, 2559024, 2838329, 8798450, 8833915 and 16 more]; SLC7A6 [PMID 2430951, 2477373, 2559024, 2838329, 8798450, 8833915 and 16 more]; SLC7A7 [PMID 2430951, 2477373, 2559024, 2838329, 8798450, 8833915 and 19 more]; SNTA1, SNTB1, SNTB2.
CLCNKA catalyses a step that precedes the step catalysed by SLC12A1 [PMID 1315307, 1321750, 1379744, 1664410, 1849271, 2155780 and 51 more]; SLC12A3 [PMID 1315307, 1321750, 1379744, 1664410, 1849271, 2155780 and 51 more]; SLC6A20.
CLIC2 catalyses a step that precedes the step catalysed by SLC12A1, SLC12A3, SLC6A20.
FXYD2 catalyses a step that precedes the step catalysed by SCN5A, SCNN1A, SCNN1B, SCNN1D, SCNN1G [PMID 1309946, 1325650, 2430951, 2477373, 2559024, 2838329 and 51 more]; SLC12A1 [PMID 2430951, 2477373, 2559024, 2838329, 7629105, 8640224 and 11 more]; SLC12A3 [PMID 2430951, 2477373, 2559024, 2838329, 8528245, 8798450 and 11 more]; SLC12A6 [PMID 2430951, 2477373, 2559024, 2838329, 8663127, 8798450 and 13 more]; SLC1A1 [PMID 2430951, 2477373, 2559024, 2838329, 7521911, 7791878 and 18 more]; SLC38A4, SNTA1, SNTB1, SNTB2; SLC3A2, SLC7A7 [PMID 2430951, 2477373, 2559024, 2838329, 8798450, 8918259 and 13 more]; SLC6A20 [PMID 2430951, 2477373, 2559024, 2838329, 8798450, 8918259 and 9 more]; SLC7A6 [PMID 2430951, 2477373, 2559024, 2838329, 8798450, 8918259 and 9 more].
HCN4 catalyses a step that precedes the step catalysed by SCN5A, SCNN1A, SCNN1B, SCNN1D, SCNN1G, SLC12A3, SLC12A6, SLC1A1, SLC38A4, SLC3A2, SLC6A20, SLC7A6, SLC7A7, SNTA1, SNTB1, SNTB2; SLC12A1 [PMID 7629105, 8640224, 9023774, 9230439, 9355073, 9452476 and 55 more].
Each of SCN5A, SCNN1A, SCNN1B, SCNN1D, SCNN1G catalyses a step that precedes the step catalysed by ATP1A1, ATP1A2, ATP1A3, ATP1A4, ATP1B1, ATP1B2, ATP1B3, FXYD2 [PMID 1309946, 1325650, 2430951, 2477373, 2559024, 2838329 and 51 more]; HCN4.
SLC12A1 catalyses a step that precedes the step catalysed by ATP1A1, ATP1A2, ATP1A3, ATP1A4, ATP1B1, ATP1B2, ATP1B3 [PMID 2430951, 2477373, 2559024, 2838329, 7629105, 8640224 and 15 more]; CLCNKA [PMID 1315307, 1321750, 1379744, 1664410, 1849271, 2155780 and 49 more]; CLIC2; FXYD2 [PMID 2430951, 2477373, 2559024, 2838329, 7629105, 8640224 and 9 more]; HCN4 [PMID 7629105, 8640224, 9023774, 9230439, 9452476, 9831708 and 53 more]; SLC12A6 [PMID 7629105, 8640224, 8663127, 10187864, 10347194, 10600773 and 7 more].
SLC12A3 catalyses a step that precedes the step catalysed by ATP1A1, ATP1A2, ATP1A3, ATP1A4, ATP1B1, ATP1B2, ATP1B3 [PMID 2430951, 2477373, 2559024, 2838329, 8528245, 8670281 and 14 more]; CLCNKA [PMID 1315307, 1321750, 1379744, 1664410, 1849271, 2155780 and 49 more]; CLIC2, HCN4; FXYD2 [PMID 2430951, 2477373, 2559024, 2838329, 8528245, 8798450 and 9 more]; SLC12A6 [PMID 8528245, 8663127, 8670281, 8812482, 10187864, 10347194 and 7 more].
SLC12A6 catalyses a step that precedes the step catalysed by ATP1A1, ATP1A2, ATP1A3, ATP1A4, ATP1B1, ATP1B2, ATP1B3 [PMID 2430951, 2477373, 2559024, 2838329, 8663127, 8798450 and 19 more]; FXYD2 [PMID 2430951, 2477373, 2559024, 2838329, 8663127, 8798450 and 12 more]; HCN4; SLC12A1 [PMID 7629105, 8640224, 8663127, 9355073, 9585600, 10187864 and 8 more]; SLC12A3 [PMID 8528245, 8663127, 8670281, 8812482, 10187864, 10347194 and 8 more]; SLC6A20 [PMID 8663127, 10187864, 10347194, 10600773, 12657561, 12739168 and 6 more].
SLC1A1 catalyses a step that precedes the step catalysed by ATP1A1, ATP1A2, ATP1A3, ATP1A4, ATP1B1, ATP1B2, ATP1B3 [PMID 2430951, 2477373, 2559024, 2838329, 7521911, 7791878 and 19 more]; FXYD2 [PMID 2430951, 2477373, 2559024, 2838329, 7521911, 7791878 and 15 more]; HCN4.
SLC38A4 catalyses a step that precedes the step catalysed by ATP1A1, ATP1A2, ATP1A3, ATP1A4, ATP1B1, ATP1B2, ATP1B3 [PMID 1348489, 1376926, 7534987, 8833915, 8954799, 9159180 and 12 more]; FXYD2, HCN4.
SLC3A2 catalyses a step that precedes the step catalysed by ATP1A1, ATP1A2, ATP1A3, ATP1A4, ATP1B1, ATP1B2, ATP1B3 [PMID 1348489, 1376926, 2430951, 2477373, 2559024, 2838329 and 27 more]; FXYD2 [PMID 2430951, 2477373, 2559024, 2838329, 8798450, 8918259 and 9 more]; HCN4.
SLC6A20 catalyses a step that precedes the step catalysed by ATP1A1, ATP1A2, ATP1A3, ATP1A4, ATP1B1, ATP1B2, ATP1B3 [PMID 2430951, 2477373, 2559024, 2838329, 8798450, 8833915 and 15 more]; CLCNKA, CLIC2, HCN4; FXYD2 [PMID 2430951, 2477373, 2559024, 2838329, 8798450, 8918259 and 8 more]; SLC12A6 [PMID 8663127, 10187864, 10347194, 10600773, 12657561, 12739168 and 6 more].
SLC7A6 catalyses a step that precedes the step catalysed by ATP1A1, ATP1A2, ATP1A3, ATP1A4, ATP1B1, ATP1B2, ATP1B3 [PMID 2430951, 2477373, 2559024, 2838329, 8798450, 8833915 and 16 more]; FXYD2 [PMID 2430951, 2477373, 2559024, 2838329, 8798450, 8918259 and 9 more]; HCN4.
SLC7A7 catalyses a step that precedes the step catalysed by ATP1A1, ATP1A2, ATP1A3, ATP1A4, ATP1B1, ATP1B2, ATP1B3 [PMID 2430951, 2477373, 2559024, 2838329, 8798450, 8833915 and 15 more]; FXYD2 [PMID 2430951, 2477373, 2559024, 2838329, 8798450, 8918259 and 9 more]; HCN4.
Each of SNTA1, SNTB1, SNTB2 catalyses a step that precedes the step catalysed by ATP1A1, ATP1A2, ATP1A3, ATP1A4, ATP1B1, ATP1B2, ATP1B3, FXYD2, HCN4.
Each of ATP1A1, ATP1A2, ATP1A3, ATP1A4, ATP1B1, ATP1B2, ATP1B3 controls transport of the chemical sodium(1+) [PMID 2430951, 2477373, 2559024, 2838329, 8798450, 8918259 and 7 more]; potassium(1+) [PMID 2430951, 2477373, 2559024, 2838329, 8798450, 8833915 and 10 more].
CLCNKA controls transport of the chemical chloride [PMID 1315307, 1321750, 1379744, 1664410, 1849271, 2155780 and 47 more].
CLIC2 controls transport of the chemical chloride.
FXYD2 controls transport of the chemical potassium(1+), sodium(1+) [PMID 2430951, 2477373, 2559024, 2838329, 8798450, 8918259 and 7 more].
HCN4 controls transport of the chemical sodium(1+); potassium(1+) [PMID 9023774, 9230439, 9452476, 9831708, 10025409, 10219239 and 51 more].
Each of SCN5A, SCNN1A, SCNN1B, SCNN1D, SCNN1G controls transport of the chemical sodium(1+) [PMID 1309946, 1325650, 7720699, 8626462, 8987816, 9037075 and 38 more].
SLC12A1 controls transport of the chemical chloride, potassium(1+) [PMID 7629105, 8640224, 10617769, 12657561, 12739168]; sodium(1+) [PMID 7629105, 8640224].
SLC12A3 controls transport of the chemical chloride [PMID 8528245, 8670281, 8812482, 12739168]; sodium(1+) [PMID 8528245, 8812482].
SLC12A6 controls transport of the chemical chloride, potassium(1+) [PMID 8663127, 10187864, 10347194, 10600773, 12106695, 12368912 and 3 more].
SLC14A2 controls transport of the chemical urea [PMID 2490366, 7989337, 8063771, 8559252, 8647271, 8806637 and 14 more].
SLC1A1 controls transport of the chemical L-alpha-amino acid; sodium(1+) [PMID 7521911, 7791878, 7859077, 7914198, 9108121, 11242046 and 2 more].
SLC22A2 controls transport of the chemical organic cation.
SLC22A6 controls transport of the chemical organic anion.
SLC38A4 controls transport of the chemical L-alpha-amino acid, sodium(1+).
Each of SLC3A1, SLC7A9 controls transport of the chemical L-cysteine.
SLC3A2 controls transport of the chemical L-alpha-amino acid, amino acid; sodium(1+) [PMID 9878049, 10903140].
SLC4A1 controls transport of the chemical hydrogencarbonate [PMID 2594752, 3015590, 7506871, 7530501, 7683425, 7923606 and 11 more].
SLC6A20 controls transport of the chemical chloride [PMID 15632147, 18195088, 18400692, 19184091, 19657969]; proline; sodium(1+) [PMID 15632147].
Each of SLC7A5, SLC7A8 controls transport of the chemical amino acid.
Each of SLC7A6, SLC7A7 controls transport of the chemical L-alpha-amino acid; sodium(1+) [PMID 9878049, 10903140].
Each of SNTA1, SNTB1, SNTB2 controls transport of the chemical sodium(1+).
Found in complexes with one another: ATP1A1, ATP1A2, ATP1A3, ATP1A4, ATP1B1, ATP1B2, ATP1B3, FXYD2 [PMID 14681455, 18075585, 19542013, 21228272, 25772291, 35803952 and 1 more].
Found in complexes with one another: SLC3A2, SLC7A5 [PMID 9751058, 14681455, 30867591, 33758168].
Found in complexes with one another: SLC3A2, SLC7A6 [PMID 10903140, 11311135, 14681455, 23940088, 36830670].
Found in complexes with one another: SLC3A2, SLC7A7 [PMID 9878049, 11311135, 14681455, 23940088, 36830670].
Found in complexes with one another: SLC3A2, SLC7A8 [PMID 11507094, 14681455, 33758168, 36310334].
Found in complexes with one another: SCNN1A, SCNN1B, SCNN1D, SCNN1G [PMID 7499195, 12136275, 14681455, 15821171, 16423824, 21775436 and 1 more].
Found in complexes with one another: SLC3A1, SLC7A9 [PMID 14681455, 32494597, 32817565].

Genes (36): ATP1A1, ATP1A2, ATP1A3, ATP1A4, ATP1B1, ATP1B2, ATP1B3, CLCNKA, CLIC2, FXYD2, HCN4, SCN5A, SCNN1A, SCNN1B, SCNN1D, SCNN1G, SLC12A1, SLC12A3, SLC12A6, SLC14A2, SLC1A1, SLC22A2, SLC22A6, SLC38A4, SLC3A1, SLC3A2, SLC4A1, SLC6A20, SLC7A5, SLC7A6, SLC7A7, SLC7A8, SLC7A9, SNTA1, SNTB1, SNTB2
Small molecules (11): L-alpha-amino acid; L-cysteine; amino acid; chloride; hydrogencarbonate; organic anion; organic cation; potassium(1+); proline; sodium(1+); urea